Haecon_GEMv05: Protein degradation
Organism: Haemonchus contortus
34 reactions and 10 genes.

1. MAR05259
   albumin + 608 ATP + 1216 H2O -> 608 ADP + 63 alanine + 27 arginine + 17 asparagine + 36 aspartate + 35 cysteine + 62 glutamate + 20 glutamine + 13 glycine + 619 H+ + 16 histidine + 9 isoleucine + 64 leucine + 60 lysine + 7 methionine + 35 phenylalanine + 608 Pi + 24 proline + 28 serine + 29 threonine + 2 tryptophan + 19 tyrosine + 43 valine  (lysosome)
   Genes: V3C99_001590 or V3C99_003376 or V3C99_003520 or V3C99_009538 or V3C99_014481 or V3C99_014710 or V3C99_014711 or V3C99_014714 or V3C99_015869

2. MAR05260
   antichymotrypsin + 422 ATP + 844 H2O -> 422 ADP + 34 alanine + 16 arginine + 19 asparagine + 25 aspartate + 3 cysteine + 29 glutamate + 17 glutamine + 16 glycine + 434 H+ + 9 histidine + 20 isoleucine + 59 leucine + 26 lysine + 14 methionine + 25 phenylalanine + 422 Pi + 16 proline + 30 serine + 29 threonine + 3 tryptophan + 9 tyrosine + 24 valine  (cytosol)

3. MAR05261
   antichymotrypsin + 422 ATP + 844 H2O -> 422 ADP + 34 alanine + 16 arginine + 19 asparagine + 25 aspartate + 3 cysteine + 29 glutamate + 17 glutamine + 16 glycine + 434 H+ + 9 histidine + 20 isoleucine + 59 leucine + 26 lysine + 14 methionine + 25 phenylalanine + 422 Pi + 16 proline + 30 serine + 29 threonine + 3 tryptophan + 9 tyrosine + 24 valine  (lysosome)
   Genes: V3C99_001590 or V3C99_003376 or V3C99_003520 or V3C99_009538 or V3C99_014481 or V3C99_014710 or V3C99_014711 or V3C99_014714 or V3C99_015869

4. MAR05262
   antitrypsin + 417 ATP + 834 H2O -> 417 ADP + 26 alanine + 7 arginine + 19 asparagine + 24 aspartate + 3 cysteine + 32 glutamate + 18 glutamine + 24 glycine + 432 H+ + 13 histidine + 20 isoleucine + 51 leucine + 34 lysine + 10 methionine + 27 phenylalanine + 417 Pi + 19 proline + 25 serine + 30 threonine + 3 tryptophan + 6 tyrosine + 27 valine  (cytosol)

5. MAR05263
   antitrypsin + 417 ATP + 834 H2O -> 417 ADP + 26 alanine + 7 arginine + 19 asparagine + 24 aspartate + 3 cysteine + 32 glutamate + 18 glutamine + 24 glycine + 432 H+ + 13 histidine + 20 isoleucine + 51 leucine + 34 lysine + 10 methionine + 27 phenylalanine + 417 Pi + 19 proline + 25 serine + 30 threonine + 3 tryptophan + 6 tyrosine + 27 valine  (lysosome)
   Genes: V3C99_001590 or V3C99_003376 or V3C99_003520 or V3C99_009538 or V3C99_014481 or V3C99_014710 or V3C99_014711 or V3C99_014714 or V3C99_015869

6. MAR05264
   apoB100 + 4560 ATP + 9120 H2O -> 4560 ADP + 275 alanine + 150 arginine + 247 asparagine + 233 aspartate + 25 cysteine + 298 glutamate + 230 glutamine + 207 glycine + 4584 H+ + 115 histidine + 285 isoleucine + 533 leucine + 357 lysine + 79 methionine + 224 phenylalanine + 4560 Pi + 171 proline + 392 serine + 300 threonine + 37 tryptophan + 151 tyrosine + 252 valine  (cytosol)

7. MAR05265
   apoB100 + 4560 ATP + 9120 H2O -> 4560 ADP + 275 alanine + 150 arginine + 247 asparagine + 233 aspartate + 25 cysteine + 298 glutamate + 230 glutamine + 207 glycine + 4584 H+ + 115 histidine + 285 isoleucine + 533 leucine + 357 lysine + 79 methionine + 224 phenylalanine + 4560 Pi + 171 proline + 392 serine + 300 threonine + 37 tryptophan + 151 tyrosine + 252 valine  (lysosome)
   Genes: V3C99_001590 or V3C99_003376 or V3C99_003520 or V3C99_009538 or V3C99_014481 or V3C99_014710 or V3C99_014711 or V3C99_014714 or V3C99_015869

8. MAR05266
   apo-[ACP] + 123 ATP + 246 H2O -> 123 ADP + 11 alanine + 9 arginine + asparagine + 8 aspartate + 2 cysteine + 5 glutamate + 7 glutamine + 6 glycine + 123 H+ + histidine + 4 isoleucine + 20 leucine + 4 lysine + 5 methionine + 3 phenylalanine + 123 Pi + 9 proline + 8 serine + 6 threonine + 4 tyrosine + 11 valine  (cytosol)

9. MAR05267
   86 ATP + 172 H2O + mitoApo-[ACP] -> 86 ADP + 3 alanine + arginine + asparagine + 13 aspartate + cysteine + 9 glutamate + 3 glutamine + 3 glycine + 100 H+ + histidine + 8 isoleucine + 10 leucine + 7 lysine + 5 methionine + 3 phenylalanine + 86 Pi + 5 proline + 3 serine + threonine + 4 tyrosine + 6 valine  (mitochondria)

10. MAR05268
   apoC1 + 82 ATP + 164 H2O -> 82 ADP + 5 alanine + 4 arginine + asparagine + 4 aspartate + 8 glutamate + 3 glutamine + 3 glycine + 81 H+ + 4 isoleucine + 12 leucine + 9 lysine + 2 methionine + 4 phenylalanine + 82 Pi + 4 proline + 9 serine + 3 threonine + tryptophan + 7 valine  (cytosol)

11. MAR05269
   apoC2 + 100 ATP + 200 H2O -> 100 ADP + 7 alanine + 2 arginine + asparagine + 4 aspartate + 8 glutamate + 8 glutamine + 5 glycine + 104 H+ + isoleucine + 15 leucine + 6 lysine + 3 methionine + 4 phenylalanine + 100 Pi + 5 proline + 9 serine + 10 threonine + tryptophan + 5 tyrosine + 7 valine  (cytosol)

12. MAR05270
   apoC3 + 98 ATP + 196 H2O -> 98 ADP + 15 alanine + 4 arginine + 7 aspartate + 5 glutamate + 6 glutamine + 3 glycine + 100 H+ + histidine + 11 leucine + 6 lysine + 3 methionine + 4 phenylalanine + 98 Pi + 3 proline + 12 serine + 5 threonine + 3 tryptophan + 2 tyrosine + 9 valine  (cytosol)

13. MAR05271
   2673 ATP + fibrinogen + 5346 H2O -> 2673 ADP + 134 alanine + 134 arginine + 138 asparagine + 176 aspartate + 48 cysteine + 186 glutamate + 110 glutamine + 262 glycine + 2747 H+ + 62 histidine + 104 isoleucine + 166 leucine + 154 lysine + 48 methionine + 98 phenylalanine + 2673 Pi + 114 proline + 278 serine + 182 threonine + 60 tryptophan + 98 tyrosine + 122 valine  (cytosol)

14. MAR05272
   2673 ATP + fibrinogen + 5346 H2O -> 2673 ADP + 134 alanine + 134 arginine + 138 asparagine + 176 aspartate + 48 cysteine + 186 glutamate + 110 glutamine + 262 glycine + 2747 H+ + 62 histidine + 104 isoleucine + 166 leucine + 154 lysine + 48 methionine + 98 phenylalanine + 2673 Pi + 114 proline + 278 serine + 182 threonine + 60 tryptophan + 98 tyrosine + 122 valine  (lysosome)
   Genes: V3C99_001590 or V3C99_003376 or V3C99_003520 or V3C99_009538 or V3C99_014481 or V3C99_014710 or V3C99_014711 or V3C99_014714 or V3C99_015869

15. MAR05273
   405 ATP + 810 H2O + haptoglobin -> 405 ADP + 30 alanine + 9 arginine + 21 asparagine + 25 aspartate + 12 cysteine + 25 glutamate + 17 glutamine + 31 glycine + 411 H+ + 13 histidine + 18 isoleucine + 31 leucine + 35 lysine + 5 methionine + 8 phenylalanine + 405 Pi + 21 proline + 18 serine + 22 threonine + 8 tryptophan + 21 tyrosine + 36 valine  (cytosol)

16. MAR05274
   405 ATP + 810 H2O + haptoglobin -> 405 ADP + 30 alanine + 9 arginine + 21 asparagine + 25 aspartate + 12 cysteine + 25 glutamate + 17 glutamine + 31 glycine + 411 H+ + 13 histidine + 18 isoleucine + 31 leucine + 35 lysine + 5 methionine + 8 phenylalanine + 405 Pi + 21 proline + 18 serine + 22 threonine + 8 tryptophan + 21 tyrosine + 36 valine  (lysosome)
   Genes: V3C99_001590 or V3C99_003376 or V3C99_003520 or V3C99_009538 or V3C99_014481 or V3C99_014710 or V3C99_014711 or V3C99_014714 or V3C99_015869

17. MAR05275
   809 ATP + 1618 H2O + plasminogen -> 809 ADP + 37 alanine + 42 arginine + 40 asparagine + 36 aspartate + 48 cysteine + 56 glutamate + 31 glutamine + 62 glycine + 810 H+ + 24 histidine + 22 isoleucine + 48 leucine + 49 lysine + 11 methionine + 21 phenylalanine + 809 Pi + 69 proline + 56 serine + 61 threonine + 19 tryptophan + 30 tyrosine + 48 valine  (cytosol)

18. MAR05276
   809 ATP + 1618 H2O + plasminogen -> 809 ADP + 37 alanine + 42 arginine + 40 asparagine + 36 aspartate + 48 cysteine + 56 glutamate + 31 glutamine + 62 glycine + 810 H+ + 24 histidine + 22 isoleucine + 48 leucine + 49 lysine + 11 methionine + 21 phenylalanine + 809 Pi + 69 proline + 56 serine + 61 threonine + 19 tryptophan + 30 tyrosine + 48 valine  (lysosome)
   Genes: V3C99_001590 or V3C99_003376 or V3C99_003520 or V3C99_009538 or V3C99_014481 or V3C99_014710 or V3C99_014711 or V3C99_014714 or V3C99_015869

19. MAR05277
   621 ATP + 1242 H2O + prothrombin -> 621 ADP + 42 alanine + 44 arginine + 25 asparagine + 35 aspartate + 26 cysteine + 51 glutamate + 26 glutamine + 49 glycine + 634 H+ + 13 histidine + 22 isoleucine + 51 leucine + 29 lysine + 9 methionine + 21 phenylalanine + 621 Pi + 33 proline + 38 serine + 36 threonine + 14 tryptophan + 21 tyrosine + 37 valine  (cytosol)

20. MAR05278
   621 ATP + 1242 H2O + prothrombin -> 621 ADP + 42 alanine + 44 arginine + 25 asparagine + 35 aspartate + 26 cysteine + 51 glutamate + 26 glutamine + 49 glycine + 634 H+ + 13 histidine + 22 isoleucine + 51 leucine + 29 lysine + 9 methionine + 21 phenylalanine + 621 Pi + 33 proline + 38 serine + 36 threonine + 14 tryptophan + 21 tyrosine + 37 valine  (lysosome)
   Genes: V3C99_001590 or V3C99_003376 or V3C99_003520 or V3C99_009538 or V3C99_014481 or V3C99_014710 or V3C99_014711 or V3C99_014714 or V3C99_015869

21. MAR05279
   [apotransferin] + 697 ATP + 1394 H2O -> 697 ADP + 61 alanine + 27 arginine + 34 asparagine + 45 aspartate + 40 cysteine + 42 glutamate + 17 glutamine + 52 glycine + 699 H+ + 19 histidine + 15 isoleucine + 65 leucine + 58 lysine + 10 methionine + 28 phenylalanine + 697 Pi + 32 proline + 41 serine + 30 threonine + 8 tryptophan + 26 tyrosine + 48 valine  (cytosol)

22. MAR05280
   [apotransferin] + 697 ATP + 1394 H2O -> 697 ADP + 61 alanine + 27 arginine + 34 asparagine + 45 aspartate + 40 cysteine + 42 glutamate + 17 glutamine + 52 glycine + 699 H+ + 19 histidine + 15 isoleucine + 65 leucine + 58 lysine + 10 methionine + 28 phenylalanine + 697 Pi + 32 proline + 41 serine + 30 threonine + 8 tryptophan + 26 tyrosine + 48 valine  (lysosome)
   Genes: V3C99_001590 or V3C99_003376 or V3C99_003520 or V3C99_009538 or V3C99_014481 or V3C99_014710 or V3C99_014711 or V3C99_014714 or V3C99_015869

23. MAR05281
   apoE + 316 ATP + 632 H2O -> 316 ADP + 39 alanine + 34 arginine + asparagine + 11 aspartate + 2 cysteine + 40 glutamate + 32 glutamine + 18 glycine + 320 H+ + 2 histidine + 2 isoleucine + 41 leucine + 13 lysine + 8 methionine + 4 phenylalanine + 316 Pi + 8 proline + 14 serine + 12 threonine + 8 tryptophan + 4 tyrosine + 24 valine  (cytosol)

24. MAR05282
   apoE + 316 ATP + 632 H2O -> 316 ADP + 39 alanine + 34 arginine + asparagine + 11 aspartate + 2 cysteine + 40 glutamate + 32 glutamine + 18 glycine + 320 H+ + 2 histidine + 2 isoleucine + 41 leucine + 13 lysine + 8 methionine + 4 phenylalanine + 316 Pi + 8 proline + 14 serine + 12 threonine + 8 tryptophan + 4 tyrosine + 24 valine  (lysosome)
   Genes: V3C99_001590 or V3C99_003376 or V3C99_003520 or V3C99_009538 or V3C99_014481 or V3C99_014710 or V3C99_014711 or V3C99_014714 or V3C99_015869

25. MAR05283
   apoA1 + 266 ATP + 532 H2O -> 266 ADP + 23 alanine + 17 arginine + 5 asparagine + 16 aspartate + 30 glutamate + 19 glutamine + 11 glycine + 273 H+ + 6 histidine + 41 leucine + 22 lysine + 4 methionine + 8 phenylalanine + 266 Pi + 10 proline + 16 serine + 12 threonine + 5 tryptophan + 7 tyrosine + 15 valine  (cytosol)

26. MAR05284
   apoA1 + 266 ATP + 532 H2O -> 266 ADP + 23 alanine + 17 arginine + 5 asparagine + 16 aspartate + 30 glutamate + 19 glutamine + 11 glycine + 273 H+ + 6 histidine + 41 leucine + 22 lysine + 4 methionine + 8 phenylalanine + 266 Pi + 10 proline + 16 serine + 12 threonine + 5 tryptophan + 7 tyrosine + 15 valine  (lysosome)
   Genes: V3C99_001590 or V3C99_003376 or V3C99_003520 or V3C99_009538 or V3C99_014481 or V3C99_014710 or V3C99_014711 or V3C99_014714 or V3C99_015869

27. MAR05285
   284 ATP + 568 H2O + STAR -> 284 ADP + 21 alanine + 20 arginine + 11 asparagine + 10 aspartate + 5 cysteine + 22 glutamate + 17 glutamine + 21 glycine + 277 H+ + 6 histidine + 10 isoleucine + 31 leucine + 19 lysine + 12 methionine + 6 phenylalanine + 284 Pi + 12 proline + 20 serine + 12 threonine + 5 tryptophan + 4 tyrosine + 21 valine  (lysosome)
   Genes: V3C99_001590 or V3C99_003376 or V3C99_003520 or V3C99_009538 or V3C99_014481 or V3C99_014710 or V3C99_014711 or V3C99_014714 or V3C99_015869

28. MAR05286
   192 ATP + GM2A + 384 H2O -> 192 ADP + 10 alanine + 4 arginine + 3 asparagine + 9 aspartate + 8 cysteine + 11 glutamate + 4 glutamine + 13 glycine + 197 H+ + 3 histidine + 12 isoleucine + 28 leucine + 11 lysine + 4 methionine + 5 phenylalanine + 192 Pi + 19 proline + 20 serine + 10 threonine + 3 tryptophan + 4 tyrosine + 12 valine  (lysosome)
   Genes: V3C99_001590 or V3C99_003376 or V3C99_003520 or V3C99_009538 or V3C99_014481 or V3C99_014710 or V3C99_014711 or V3C99_014714 or V3C99_015869

29. MAR05287
   apocytochrome-C + 324 ATP + 648 H2O -> 324 ADP + 38 alanine + 23 arginine + 5 asparagine + 14 aspartate + 6 cysteine + 15 glutamate + 7 glutamine + 28 glycine + 316 H+ + 10 histidine + 6 isoleucine + 37 leucine + 14 lysine + 14 methionine + 10 phenylalanine + 324 Pi + 26 proline + 25 serine + 10 threonine + 3 tryptophan + 14 tyrosine + 20 valine  (lysosome)
   Genes: V3C99_001590 or V3C99_003376 or V3C99_003520 or V3C99_009538 or V3C99_014481 or V3C99_014710 or V3C99_014711 or V3C99_014714 or V3C99_015869

30. MAR05288, EC 4.2.1.134
   349 ATP + glycogenin + 698 H2O -> 349 ADP + 22 alanine + 12 arginine + 12 asparagine + 26 aspartate + 6 cysteine + 15 glutamate + 14 glutamine + 18 glycine + 360 H+ + 9 histidine + 12 isoleucine + 39 leucine + 18 lysine + 8 methionine + 20 phenylalanine + 349 Pi + 15 proline + 31 serine + 25 threonine + 7 tryptophan + 13 tyrosine + 28 valine  (cytosol)
   Genes: V3C99_017723
   Evidence: PMID 10395894, 10721716, 15489334, 8602861, 8661012

31. MAR05290
   apoB48 + 4562 ATP + 9124 H2O -> 4562 ADP + 276 alanine + 150 arginine + 245 asparagine + 234 aspartate + 24 cysteine + 297 glutamate + 231 glutamine + 207 glycine + 4587 H+ + 114 histidine + 287 isoleucine + 536 leucine + 356 lysine + 79 methionine + 224 phenylalanine + 4562 Pi + 171 proline + 393 serine + 299 threonine + 37 tryptophan + 153 tyrosine + 250 valine  (lysosome)
   Genes: V3C99_001590 or V3C99_003376 or V3C99_003520 or V3C99_009538 or V3C99_014481 or V3C99_014710 or V3C99_014711 or V3C99_014714 or V3C99_015869

32. MAR05291
   474 ATP + 948 H2O + LPL -> 474 ADP + 34 alanine + 22 arginine + 20 asparagine + 22 aspartate + 10 cysteine + 31 glutamate + 13 glutamine + 32 glycine + 470 H+ + 16 histidine + 25 isoleucine + 38 leucine + 35 lysine + 7 methionine + 21 phenylalanine + 474 Pi + 20 proline + 43 serine + 25 threonine + 9 tryptophan + 17 tyrosine + 35 valine  (lysosome)

33. MAR09817
   104 ATP + 208 H2O + thioredoxin -> 104 ADP + 8 alanine + 3 asparagine + 7 aspartate + 5 cysteine + 10 glutamate + 5 glutamine + 5 glycine + 109 H+ + histidine + 4 isoleucine + 6 leucine + 12 lysine + 3 methionine + 9 phenylalanine + 104 Pi + 3 proline + 7 serine + 4 threonine + tryptophan + tyrosine + 11 valine  (cytosol)

34. MAR09818
   165 ATP + 330 H2O + mitothioredoxin -> 165 ADP + 11 alanine + 9 arginine + 4 asparagine + 12 aspartate + 3 cysteine + 6 glutamate + 10 glutamine + 10 glycine + 163 H+ + 3 histidine + 9 isoleucine + 15 leucine + 11 lysine + 4 methionine + 6 phenylalanine + 165 Pi + 12 proline + 8 serine + 12 threonine + 2 tryptophan + 2 tyrosine + 17 valine  (cytosol)